# C1b-C2b:*-*:C1b+C1c-C1b+C2b; C1c-C2b:O1a-*:C1b+C5a-C2b+C5a
KEGG reaction class RC01032 (atom-type changes at the reaction centre, the different atoms and the matched atoms)

Substrate-product pairs
Glutaconyl-1-CoA / 2-Hydroxyglutaryl-CoA

Reactions
Glutaconyl-1-CoA + H2O <=> 2-Hydroxyglutaryl-CoA (R03937)

Pathways
Butanoate metabolism (rn00650)
Metabolic pathways (rn01100)
